SARM1 (sterile alpha and TIR motif containing 1)
Signalling relations curated in SPIKE. Organism: Homo sapiens.

- Interacts with: SIAH1 (IP) [PMID 16713569]